Kinetic measurements of one enzymatic reaction
Enterococcus faecalis: Acyltransferases (EC 2.3.1), aacA-aphD (P0A0C2). Source: Prodigious substrate specificity of AAC(6')-APH(2''), an aminoglycoside antibiotic resistance determinant in enterococci and staphylococci (PMID 10021417).
  - forward direction; rate law Michaelis-Menten; recombinant; pH 7; concentration(unknown compound) 0.0008 mg/ml, kcat 0.032 ± 0.02 s^-1, concentration(Acetyl-CoA) 0.0001 M, Km(Paramomycin) 1.75e-05 ± 5e-06 M, kcat/Km(Paramomycin) 1800 M^-1 s^-1

Reaction: Acetyl-CoA + Paramomycin <-> Coenzyme A + O-Acetylparamomycin (SABIO-RK)